Organism: Listeria innocua serovar 6a (strain ATCC BAA-680 / CLIP 11262)

Sub-pathway: GMP from XMP (L-Gln route)
Step 1 of 1: GMP synthase [glutamine-hydrolyzing], gene guaA (lin1081), UniProt Q92CU0, EC 6.3.5.2
  XMP + L-glutamine + ATP + H2O = GMP + L-glutamate + AMP + diphosphate + 2 H(+) [RHEA:11680]
  Function: Catalyzes the synthesis of GMP from XMP.
  Evidence for the pathway: by sequence model

Pathway: GMP biosynthesis (purine metabolism) in Listeria innocua serovar 6a (strain ATCC BAA-680 / CLIP 11262).
